A KEGG ortholog group

[Reactions catalysed]
- (R)-Limonene + NADH + Oxygen + H+ <=> Limonene-1,2-epoxide + NAD+ + H2O (R06398)
- (S)-Limonene + NADH + H+ + Oxygen <=> (4S)-Limonene-1,2-epoxide + NAD+ + H2O (R09385)
- (S)-Limonene + NADPH + Oxygen + H+ <=> (4S)-Limonene-1,2-epoxide + NADP+ + H2O (R09389)
- (R)-Limonene + NADPH + Oxygen + H+ <=> Limonene-1,2-epoxide + NADP+ + H2O (R09393)

[Pathways]
- Limonene and pinene degradation (map00903)
- Microbial metabolism in diverse environments (map01120)

[Functional classification]
- Enzymes > 1. Oxidoreductases > 1.14  Acting on paired donors, with incorporation or reduction of molecular oxygen > 1.14.13  With NADH or NADPH as one donor, and incorporation of one atom of oxygen into the other donor > 1.14.13.107  this ortholog

The ortholog described above: limonene 1,2-monooxygenase
KEGG ortholog K14733
Symbol: limB
EC: 1.14.13.107

[Genes in model organisms]
- Mycobacterium tuberculosis H37Rv: Rv3618

[Cross-references]
- COG: COG2141
- GO: 0052601

[References]
- van der Werf MJ et al. Rhodococcus erythropolis DCL14 contains a novel degradation pathway for limonene. Appl Environ Microbiol 65:2092-102 (1999) doi:10.1128/AEM.65.5.2092-2102.1999
